MNXR168988: reaction in the MetaNetX namespace

Reaction: 2 Fe(II)-[cytochrome b5] (MNXM1090125) + 4,4-dimethyl-5alpha-cholesta-8,24-dien-3beta-ol (MNXM37116) + O2 (MNXM735438) = 2 Fe(III)-[cytochrome b5] (MNXM1090126) + 4alpha-hydroxymethyl-4beta-methylzymosterol (MNXM738830) + H2O (WATER)
Not balanced or not checked.
Compounds:
- Fe(II)-[cytochrome b5] (MNXM1090125; rheaG:10438)
- 4,4-dimethyl-5alpha-cholesta-8,24-dien-3beta-ol (MNXM37116; chebi:18364), C29H48O, charge 0, SMILES CC(C)=CCC[C@@H](C)[C@H]1CC[C@H]2C3=C(CC[C@]12C)[C@@]1(C)CC[C@H](O)C(C)(C)[C@@H]1CC3
- O2 (MNXM735438; chebi:15379), O2, charge 0, SMILES O=O
- Fe(III)-[cytochrome b5] (MNXM1090126; rheaG:10439)
- 4alpha-hydroxymethyl-4beta-methylzymosterol (MNXM738830; chebi:87289), C29H48O2, charge 0, SMILES CC(C)=CCC[C@@H](C)[C@H]1CC[C@H]2C3=C(CC[C@]12C)[C@@]1(C)CC[C@H](O)[C@@](C)(CO)[C@@H]1CC3
- H2O (WATER; mnx:WATER), H2O, charge 0, SMILES [H]O[H]

The same reaction in each source database:
- Rhea 47060: 4,4-dimethyl-5alpha-cholesta-8,24-dien-3beta-ol + 2 Fe(II)-[cytochrome b5] + O2 + 2 H(+) = 4alpha-hydroxymethyl-4beta-methylzymosterol + 2 Fe(III)-[cytochrome b5] + H2O
